EC 1.1.3.29: N-acylhexosamine oxidase (BRENDA)
Synonyms: N-acyl-beta-D-hexosamine:oxygen 1-oxidoreductase, N-acyl-D-hexosamine oxidase, oxidase, N-acyl-D-hexosamine, RRSL_02030
KEGG pathways: Microbial metabolism in diverse environments; Pentose phosphate pathway

Protein:
- Pseudomonas sp., Pseudomonas sp. 15-1 [Horiuchi 1989]
- RRSL_02030 (A3RXB7); Ralstonia solanacearum, Ralstonia solanacearum UW551 [Rembeza 2022]

Substrates and products:
- chitobiose + O2 -> ?; Ralstonia solanacearum [Rembeza 2022]
- D-galactosamine + O2 -> ?; Ralstonia solanacearum, Ralstonia solanacearum UW551 [Rembeza 2022]
- D-galactosamine + O2 -> ? (35% of the activity with N-acetyl-D-glucosamine); Pseudomonas sp. [Horiuchi 1989]
- D-galactose + O2 -> ?; Ralstonia solanacearum [Rembeza 2022]
- D-galactose + O2 -> D-galactono-1,5-lactone + H2O2 (0.43% of the activity with N-acetyl-D-glucosamine); Pseudomonas sp., Pseudomonas sp. 15-1 [Horiuchi 1989]
- D-glucosamine + O2 -> ?; Ralstonia solanacearum, Ralstonia solanacearum UW551 [Rembeza 2022]
- D-glucosamine + O2 -> ? (14% of the activity with N-acetyl-D-glucosamine); Pseudomonas sp. [Horiuchi 1989]
- D-glucose + O2 -> ?; Ralstonia solanacearum [Rembeza 2022]
- D-glucose + O2 -> D-gluconolactone + H2O2 (0.3% of the activity with N-acetyl-D-glucosamine); Pseudomonas sp. [Horiuchi 1989]
- D-mannosamine + O2 -> ?; Ralstonia solanacearum [Rembeza 2022]
- D-mannosamine + O2 -> ? (0.03% of the activity with N-acetyl-D-glucosamine); Pseudomonas sp. [Horiuchi 1989]
- D-mannose + O2 -> ?; Ralstonia solanacearum [Rembeza 2022]
- D-mannose + O2 -> D-mannonolactone + H2O2 (0.38% of the activity with N-acetyl-D-glucosamine); Pseudomonas sp. [Horiuchi 1989]
- N,N-diacetylchitobiose + O2 -> ? (31% of the activity with N-acetyl-D-glucosamine); Pseudomonas sp. [Horiuchi 1989]
- N-acetyl-beta-D-glucosamine + O2 -> N-acetyl-D-glucosaminolactone + H2O2; Ralstonia solanacearum, Ralstonia solanacearum UW551 [Rembeza 2022]
- N-acetyl-beta-D-glucosamine + O2 -> N-acetyl-D-glucosaminolactone + H2O2 (alpha-anomer is not oxidized; product: in presence of H2O: N-acetyl-D-glucosaminate + H2O2); Pseudomonas sp., Pseudomonas sp. 15-1 [Horiuchi 1989]
- N-acetyl-D-galactosamine + O2 -> N-acetyl-D-galactosaminolactone + H2O2; Ralstonia solanacearum, Ralstonia solanacearum UW551 [Rembeza 2022]
- N-acetyl-D-galactosamine + O2 -> N-acetyl-D-galactosaminolactone + H2O2 (98% of the activity with N-acetyl-D-glucosamine); Pseudomonas sp., Pseudomonas sp. 15-1 [Horiuchi 1989]
- N-acetyl-D-glucosamine + O2 <=> N-acetyl-D-glucosaminate + H2O2; Pseudomonas sp. [Horiuchi 1989]
- N-acetyl-D-mannosamine + O2 -> N-acetyl-D-mannosaminolactone + H2O2; Ralstonia solanacearum, Ralstonia solanacearum UW551 [Rembeza 2022]
- N-acetyl-D-mannosamine + O2 -> N-acetyl-D-mannosaminolactone + H2O2 (4.9% of the activity with N-acetyl-D-glucosamine); Pseudomonas sp., Pseudomonas sp. 15-1 [Horiuchi 1989]
- N-acetylmuramic acid + O2 -> ? (44% of the activity with N-acetyl-D-glucosamine); Pseudomonas sp. [Horiuchi 1989]
- N-glycolyl-D-glucosamine + O2 -> N-glycolyl-D-glucosaminolactone + H2O2 (72% of the activity with N-acetyl-D-glucosamine); Pseudomonas sp., Pseudomonas sp. 15-1 [Horiuchi 1989]

Cofactors:
- probably contains unidentified flavin component; Pseudomonas sp. [Horiuchi 1989]
- FAD (absorption spectrum displays maxima at 375 and 445 nm, FAD is bound to residues His64 and Cys123); Ralstonia solanacearum [Rembeza 2022]

Activators (+):
- SDS (slightly accelerates activity); Pseudomonas sp. [Horiuchi 1989]

Inhibitors (-):
- Cd2+ (weak); Pseudomonas sp. [Horiuchi 1989]
- Cu2+; Pseudomonas sp. [Horiuchi 1989]
- Hg2+; Pseudomonas sp. [Horiuchi 1989]
- Mn2+; Pseudomonas sp. [Horiuchi 1989]
- Ni2+; Pseudomonas sp. [Horiuchi 1989]
- oxalate; Pseudomonas sp. [Horiuchi 1989]
- PCMB; Pseudomonas sp. [Horiuchi 1989]
- Zn2+; Pseudomonas sp. [Horiuchi 1989]

KM:
- 0.1 mM for N-acetyl-D-galactosamine; Pseudomonas sp. [Horiuchi 1989]
- 0.24 mM for N-acetyl-D-glucosamine; Pseudomonas sp. [Horiuchi 1989]
- 0.26 mM for N-acetyl-beta-D-glucosamine (pH 7.4, 25°C); Ralstonia solanacearum [Rembeza 2022]
- 0.32 mM for N-acetyl-D-galactosamine (pH 7.4, 25°C); Ralstonia solanacearum [Rembeza 2022]
- 1.4 mM for D-galactosamine (pH 7.4, 25°C); Ralstonia solanacearum [Rembeza 2022]
- 10 mM for D-galactosamine; Pseudomonas sp. [Horiuchi 1989]
- 102 mM for D-galactose (pH 7.4, 25°C); Ralstonia solanacearum [Rembeza 2022]
- 118 mM for D-mannose (pH 7.4, 25°C); Ralstonia solanacearum [Rembeza 2022]
- 170 mM for D-galactose; Pseudomonas sp. [Horiuchi 1989]
- 18 mM for N,N-diacetylchitobiose; Pseudomonas sp. [Horiuchi 1989]
- 182 mM for N-acetyl-D-mannosamine (pH 7.4, 25°C); Ralstonia solanacearum [Rembeza 2022]
- 19 mM for chitobiose (pH 7.4, 25°C); Ralstonia solanacearum [Rembeza 2022]
- 2.6 mM for N-Glycolyl-D-glucosamine; Pseudomonas sp. [Horiuchi 1989]
- 216 mM for D-glucose (pH 7.4, 25°C); Ralstonia solanacearum [Rembeza 2022]
- 290 mM for D-glucose; Pseudomonas sp. [Horiuchi 1989]
- 33 mM for N-acetyl muramic acid; Pseudomonas sp. [Horiuchi 1989]
- 4.5 mM for D-glucosamine (pH 7.4, 25°C); Ralstonia solanacearum [Rembeza 2022]
- 40 mM for D-glucosamine; Pseudomonas sp. [Horiuchi 1989]
- 40 mM for N-acetyl-D-mannosamine; Pseudomonas sp. [Horiuchi 1989]
- 59 mM for D-mannose; Pseudomonas sp. [Horiuchi 1989]
- 65 mM for D-mannosamine (pH 7.4, 25°C); Ralstonia solanacearum [Rembeza 2022]

Specific activity:
- 70.4 µmol/min/mg (N-acetyl-D-glucosamine); Pseudomonas sp. [Horiuchi 1989]

Subunits:
- tetramer (1 * 63000 + 1 * 44000 + 1 * 36000 + 1 * 22000, SDS-PAGE); Pseudomonas sp. [Horiuchi 1989]

Molecular weight:
- 170000 Da (gel filtration); Pseudomonas sp. [Horiuchi 1989]
- 22000 Da (1 * 63000 + 1 * 44000 + 1 * 36000 + 1 * 22000, SDS-PAGE); Pseudomonas sp. [Horiuchi 1989]
- 36000 Da (1 * 63000 + 1 * 44000 + 1 * 36000 + 1 * 22000, SDS-PAGE); Pseudomonas sp. [Horiuchi 1989]
- 44000 Da (1 * 63000 + 1 * 44000 + 1 * 36000 + 1 * 22000, SDS-PAGE); Pseudomonas sp. [Horiuchi 1989]
- 63000 Da (1 * 63000 + 1 * 44000 + 1 * 36000 + 1 * 22000, SDS-PAGE); Pseudomonas sp. [Horiuchi 1989]

pH optimum:
- 8; Pseudomonas sp. [Horiuchi 1989]

pH range:
- 5-11 (pH 5.0: about 70% of maximal activity, pH 11: about 50% of maximal activity); Pseudomonas sp. [Horiuchi 1989]

pH stability:
- 3-9 (stable at 45°C for 10 min); Pseudomonas sp. [Horiuchi 1989]

Thermal stability:
- 39 °C (melting temperature, in buffers with pH 6.5 and above); Ralstonia solanacearum [Rembeza 2022]
- 45 °C (10 min, stable); Pseudomonas sp. [Horiuchi 1989]
- 70 °C (100% remaining activity after 10 min); Pseudomonas sp. [Horiuchi 1989]
- 83 °C (50% remaining activity after 10 min); Pseudomonas sp. [Horiuchi 1989]

Cloning:
- expression in Escherichia coli; Ralstonia solanacearum [Rembeza 2022]

Renaturation:
- enzyme is able to refold and regain its activity upon heating to up to 80°C; Ralstonia solanacearum [Rembeza 2022]

Application:
- analysis (enzyme may by useful for measurement of N-acetyl-beta-D-glucosaminidase); Pseudomonas sp. [Horiuchi 1989]

Names used:
- RRSL_02030; Ralstonia solanacearum [Rembeza 2022]

References:
[Horiuchi 1989] Horiuchi, T. Purification and properties of N-acyl-D-hexosamine oxidase from Pseudomonas sp. 15-1 (1989), Agric. Biol. Chem., 53, 361-368.
[Rembeza 2022] Rembeza, E.; Boverio, A.; Fraaije, M.W.; Engqvist, M.K.M. Discovery of two novel oxidases using a high-throughput activity screen (2022), Chembiochem, 23, e202100510 .